NFATC2 (nuclear factor of activated T-cells, cytoplasmic, calcineurin-dependent 2)
Signalling relations curated in SPIKE. Organism: Homo sapiens.

Member of: NFATs (family)
Upstream: MIR184 inhibits (-) NFATC2. Luciferase activity assay [Weitzel 2009, PMID 19286996]
Upstream: PPP3CB activates (+) NFATC2 by dephosphorylation [Kondo 2003, PMID 12594826]
Upstream: PPP3CA activates (+) NFATC2 by dephosphorylation [Kondo 2003, PMID 12594826]
Upstream: PPP3R1 regulates (effect not stated) NFATC2 by dephosphorylation [Winslow 2006, PMID 16473827]
Interacts with: MED31 (IP) [PMID 16169070]; ANP32A (IP) [PMID 16713569]; YWHAQ (IP) [PMID 16713569]; VIM (IP) [PMID 16169070]; PIN1 (IP) [PMID 16713569]; CSNK1A1 [PMID 16880514]; FOXP1 [PMID 16873067]; RIPK2 (Y2H) [PMID 17145710, 17353931]